Curated lipid reactions of one Homo sapiens enzyme (SwissLipids):

- H2O + N-(dodecanoyl)-sphing-4-enine <= octadecasphing-4-enine + dodecanoate [RHEA:41293]
- H2O + N-(tetradecanoyl)-sphing-4-enine <= octadecasphing-4-enine + tetradecanoate [RHEA:41289]
- H2O + N-(hexadecanoyl)-sphing-4-enine <= hexadecanoate + octadecasphing-4-enine [RHEA:38893]
- H2O + N-(octadecanoyl)-sphing-4-enine <= octadecasphing-4-enine + octadecanoate [RHEA:41281]
- H2O + N-(dodecanoyl)-4-hydroxysphinganine <= dodecanoate + 4-hydroxysphinganine [RHEA:41305]
- H2O + N-(dodecanoyl)-sphinganine <= octadecasphinganine + dodecanoate [RHEA:45450]
- N-(dodecanoyl)-sphing-4-enine + H2O => dodecanoate + octadecasphing-4-enine [RHEA:41292]
- H2O + N-dodecanoyl ethanolamine => dodecanoate + ethanolamine [RHEA:45457]
- N-(hexadecanoyl)-sphing-4-enine + H2O => octadecasphing-4-enine + hexadecanoate [RHEA:38892]
- N-(hexanoyl)-sphing-4-enine + H2O => hexanoate + octadecasphing-4-enine [RHEA:41296]
- N-octanoylsphingosine + H2O => octadecasphing-4-enine + octanoate [RHEA:45093]
- H2O + N-(octadecanoyl)-sphing-4-enine => octadecanoate + octadecasphing-4-enine [RHEA:41280]
- N-(9Z-octadecenoyl)-sphing-4-enine + H2O => octadecasphing-4-enine + (9Z)-octadecenoate [RHEA:41300]
- H2O + N-(acetyl)-sphing-4-enine => acetate + sphing-4-enine [RHEA:58485]

Name of this entry: ASAH1 (Acid ceramidase, Q13510), Homo sapiens.